Reaction: H(+) [side 1] + ADP [side 1] + aeruginosin A [side 1] + phosphate [side 1] = ATP [side 1] + aeruginosin A [side 2] + H2O [side 1]
Mass and charge balanced. Transport between compartments.
Compounds:
- H(+) (MNXM1; mnx:PROTON), H, charge 1, SMILES [H+]
- ADP (MNXM40333; chebi:456216), C10H12N5O10P2, charge -3, SMILES NC1=NC=NC2=C1N=CN2[C@@H]1O[C@H](COP(=O)([O-])OP(=O)([O-])[O-])[C@@H](O)[C@H]1O
- aeruginosin A (MNXM40382; metacycM:CPD-10379), C14H10N3O2, charge -1, SMILES CN1C2=CC(=N)C=CC2=NC2=C1C=CC=C2C(=O)[O-]
- phosphate (MNXM9; chebi:43474), HO4P, charge -2, SMILES [H]OP(=O)([O-])[O-]
- ATP (MNXM3; chebi:30616), C10H12N5O13P3, charge -4, SMILES NC1=NC=NC2=C1N=CN2[C@@H]1O[C@H](COP(=O)([O-])OP(=O)([O-])OP(=O)([O-])[O-])[C@@H](O)[C@H]1O
- H2O (WATER; mnx:WATER), H2O, charge 0, SMILES [H]O[H]

The same reaction in each source database:
- ModelSEED: H2O [inside] + ATP [inside] + aeruginosin A [outside] = ADP [inside] + Phosphate [inside] + H+ [inside] + aeruginosin A [inside]

Names: oligopeptide-transporting ATPase; 3.6.3.23-RXN.ce.metaexp.CPD-10379_CPD-10379; ATP phosphohydrolase (oligopeptide-importing); oligopeptide permease
EC numbers: 3.6.3.23 (Transferred entry: 7.4.2.6)
Source identifiers: ModelSEED rxn18602
MetaNetX MNXR174915
